# Aak1 (AP2 associated kinase 1)

Organism: Mus musculus
Source: PhosphoSitePlus kinase-substrate dataset
Notation: residue and position, then seven residues on each side, with modifiable residues in lower case

Substrates (1):
- Ap2m1 (adaptor-related protein complex 2, mu 1 subunit): T156 SQITsQVtGQIGWRR (in vivo, human kinase)
